Regulon: LiuR regulon
Organism: Pseudoalteromonas tunicata D2
Source: RegPrecise 3
Regulator type: Transcription factor
Regulation mode: repressor
Size: 26 genes in 9 operons
Method: comparative genomics reconstruction; positions are relative to the first gene's start codon
Biological process: Branched-chain amino acid degradation
Regulator family: MerR
Regulator locus tag: PTD2_19757
Regulog: LiuR - Alteromonadales

Regulated operons:
- etfD. Site: GTTGACGTAAACGTCAAC at -104 (score 5.7). Genes: etfD (PTD2_19430): Electron transfer flavoprotein-ubiquinone oxidoreductase (EC 1.5.5.1).
- liuR-liuA-liuB-liuC-liuD-liuE-liuF-liuG. Site: CTTTACCTTTACGTAAAC at -55 (score 6). Genes: liuR (PTD2_19757): Predicted transcriptional regulator LiuR of leucine degradation pathway, MerR family; liuA (PTD2_19762): Isovaleryl-CoA dehydrogenase (EC 1.3.99.10); liuB (PTD2_19767): Methylcrotonyl-CoA carboxylase carboxyl transferase subunit (EC 6.4.1.4); liuC (PTD2_19772): Methylglutaconyl-CoA hydratase (EC 4.2.1.18); liuD (PTD2_19777): Methylcrotonyl-CoA carboxylase biotin-containing subunit (EC 6.4.1.4); liuE (PTD2_19782): Hydroxymethylglutaryl-CoA lyase (EC 4.1.3.4); liuF (PTD2_19787): Succinyl-CoA:3-ketoacid-coenzyme A transferase subunit A (EC 2.8.3.5); liuG (PTD2_19792): Succinyl-CoA:3-ketoacid-coenzyme A transferase subunit B (EC 2.8.3.5).
- ivdA-ivdB-ivdC-ivdD-ivdE-ivdF-ivdG. Site: ATTTACGTTGGCGTAAAC at -66 (score 5.3). Genes: ivdA (PTD2_19752): 3-ketoacyl-CoA thiolase [isoleucine degradation] (EC 2.3.1.16); ivdB (PTD2_19747): Methylmalonate-semialdehyde dehydrogenase (EC 1.2.1.27); ivdC (PTD2_19742): Branched-chain acyl-CoA dehydrogenase (EC 1.3.99.12); ivdD (PTD2_19737): Enoyl-CoA hydratase (EC 4.2.1.17); ivdE (PTD2_19732): Enoyl-CoA hydratase [valine degradation] (EC 4.2.1.17) / Enoyl-CoA hydratase [isoleucine degradation] (EC 4.2.1.17); ivdF (PTD2_19727): 3-hydroxyisobutyrate dehydrogenase (EC 1.1.1.31); ivdG (PTD2_19722): 3-hydroxyacyl-CoA dehydrogenase [isoleucine degradation] (EC 1.1.1.35).
- PTD2_08574-PTD2_08579. Site: GTTAACCTTTACGTAAAC at -140 (score 5.6). Genes: PTD2_08574: hypothetical protein; PTD2_08579: Sodium:solute symporter family protein.
- tyrP. Site: CTTTACGTTTACGTTAAC at -54 (score 6). Genes: tyrP (PTD2_03281): Tyrosine-specific transport protein (HAAAP family).
- gltB-gltD. Sites: GTTTACGTTTACGTAAAC at -297 (score 6.3); GTTTACGTAAACTTACTC at -291 (score 4.7). Genes: gltB (PTD2_10749): Glutamate synthase [NADPH] large chain (EC 1.4.1.13); gltD (PTD2_10744): Glutamate synthase [NADPH] small chain (EC 1.4.1.13).
- yciK. Site: GTTAAAGTTAACGTAAAC at -80 (score 5.4). Genes: yciK (PTD2_18015): Oxidoreductase, short-chain dehydrogenase/reductase family.
- ldh. Site: TTTTACGTTAACGTAAAC at -246 (score 6.1). Genes: ldh (PTD2_18100): Leucine dehydrogenase (EC 1.4.1.9).
- bkdA1-bkdA2-bkdB. Site: GTTTACGTTAACGTAAAG at -224 (score 6.4). Genes: bkdA1 (PTD2_19360): Branched-chain alpha-keto acid dehydrogenase, E1 component, alpha subunit (EC 1.2.4.4); bkdA2 (PTD2_19365): Branched-chain alpha-keto acid dehydrogenase, E1 component, beta subunit (EC 1.2.4.4); bkdB (PTD2_19370): Dihydrolipoamide acyltransferase component of branched-chain alpha-keto acid dehydrogenase complex (EC 2.3.1.168).
